Curated chemical-gene interactions, Comparative Toxicogenomics Database
Organism: Mus musculus

Interactions in context:
- the compound inhibits the reaction [Rotenone results in increased expression of BAX protein] (PMID 33402167)
- the compound inhibits the reaction [Rotenone results in decreased expression of BCL2L1 protein] (PMID 33402167)
- the compound inhibits the reaction [Rotenone results in increased cleavage of CASP3 protein] (PMID 33402167)
- the compound inhibits the reaction [Rotenone results in decreased expression of DLG1 protein] (PMID 33402167)
- the compound inhibits the reaction [Rotenone results in increased expression of GFAP protein] (PMID 33402167)
- the compound inhibits the reaction [Rotenone results in increased expression of IL1B mRNA] (PMID 33402167)
- the compound inhibits the reaction [Rotenone results in increased expression of NOS2 mRNA] (PMID 33402167)
- the compound inhibits the reaction [Rotenone results in decreased expression of RBFOX3 protein] (PMID 33402167)
- the compound inhibits the reaction [Rotenone results in increased expression of TNF mRNA] (PMID 33402167)

Effects on cell and tissue processes:
- the compound inhibits the reaction [Rotenone results in decreased learning], in Brain (PMID 33402167)
- the compound results in decreased microglial cell proliferation, in Brain, Hippocampus, Cerebral Cortex (PMID 33402167)
- the compound inhibits the reaction [Rotenone results in increased negative regulation of glutathione biosynthetic process], in Brain, Hippocampus, Cerebral Cortex (PMID 33402167)
- the compound inhibits the reaction [Rotenone results in increased positive regulation of apoptotic process], in Brain, Hippocampus, Cerebral Cortex, Neurons (PMID 33402167)
- the compound results in increased positive regulation of astrocyte activation, in Brain, Hippocampus, Cerebral Cortex (PMID 33402167)
- the compound inhibits the reaction [Rotenone results in increased positive regulation of lipid catabolic process], in Brain, Hippocampus, Cerebral Cortex (PMID 33402167)

Compound: pexidartinib (MeSH C000600259)
